ggaA to ggaB operon
Bacillus subtilis 168, SubtiWiki

Genes in order:
1. ggaA (BSU_35690): unknown
2. ggaB (BSU_35680): unknown

Sigma factor: sigA
